# GSK065
Type: synthetic organic

Targets:
1. kynurenine 3-monooxygenase [KMO] (inhibitor, inhibition; pKi 10.3; human; PMID 28604669)
2. kynurenine 3-monooxygenase [KMO] (inhibitor, inhibition; pIC50 8.6; human; PMID 28604669)